UMP biosynthesis via salvage pathway in Saccharolobus islandicus (strain Y.G.57.14 / Yellowstone #1) (Sulfolobus islandicus)

Class: Pyrimidine metabolism

Sub-pathway: UMP from uracil
Step 1 of 1: Uracil phosphoribosyltransferase, gene upp (YG5714_1981), UniProt C3N7P3, EC 2.4.2.9
  UMP + diphosphate = 5-phospho-alpha-D-ribose 1-diphosphate + uracil [RHEA:13017]
  Cofactors: Mg(2+)
  Regulation: Allosterically activated by GTP.
  Function: Catalyzes the conversion of uracil and 5-phospho-alpha-D-ribose 1-diphosphate (PRPP) to UMP and diphosphate.
  Evidence for the pathway: by sequence model
